ModelSEED biochemistry: compounds

2-[2-(1,3-dioxan-2-yl)ethanesulfinyl]-5-phenyl-1,3,4-oxadiazole (cpd31716): formula C14H16N2O4S, charge 0, mass 308.351; SMILES O=S(CCC1OCCCO1)c1nnc(-c2ccccc2)o1; InChIKey DGIATUPZCIFWQO-UHFFFAOYSA-N; MetaCyc CPD-20002; reaction: NADPH + O2 + H+ + 2-((2-(1,3-dioxan-2-yl)ethyl)thio)-5-phenyl-1,3,4-oxadiazole => H2O + NADP + 2-[2-(1,3-dioxan-2-yl)ethanesulfinyl]-5-phenyl-1,3,4-oxadiazole (rxn47155)
1-methyl-3-phenylpropylamine (cpd31717): formula C10H16N, charge 1, mass 150.243; SMILES CC([NH3+])CCc1ccccc1; InChIKey WECUIGDEWBNQJJ-UHFFFAOYSA-O; synonyms 1-phenyl-3-amino-butan; 3-amino-1-phenylbutane; 4-phenylbutan-2-amine; alpha-methyl-benzenepropanamine; alpha-methyl-phenethylamine; MetaCyc CPD-14699
5-oxo-L-prolyl-L-valine (cpd31718): formula C10H15N2O4, charge -1, mass 227.239; SMILES CC(C)C(NC(=O)[C@@H]1CCC(=O)N1)C(=O)[O-]; InChIKey DTSWLLBBGHRXQH-UUEFVBAFSA-M; synonyms L-pyroglutamyl-L-valine; pyroglutamylvaline; MetaCyc CPD-20363
4beta-acetoxy-10beta-hydroxyprobotryane (cpd31719): formula C17H28O4, charge 0, mass 296.406; SMILES CC(=O)O[C@H]1C[C@@H](C)[C@@H]2[C@@H](O)C[C@@]3(C)CC(C)(C)[C@H]1[C@]23O; InChIKey GSDZRFYWOYTOSY-ALNQPHHGSA-N; MetaCyc CPD-20913
6-chloro-D-tryptophan (cpd31723): formula C11H11ClN2O2, charge 0, mass 238.673; SMILES [NH3+][C@H](Cc1c[nH]c2cc(Cl)ccc12)C(=O)[O-]; InChIKey FICLVQOYKYBXFN-SECBINFHSA-N; synonyms (2R)-2-ammonio-3-(6-chloro-1H-indol-3-yl)propanoate; (2R)-2-ammonio-3-(6-chloro-1H-indol-3-yl)propionate; MetaCyc CPD-21264; ChEBI 140509; reaction: O2 + H+ + Cl- + D-Tryptophan + FADH2 => 2 H2O + FAD + 6-chloro-D-tryptophan (rxn42532)
8-hydroxydiacetoxyscirpenol (cpd31725): formula C19H26O8, charge 0, mass 382.41; SMILES CC(=O)OC[C@]12C[C@H](O)C(C)=CC1OC1[C@H](O)[C@@H](OC(C)=O)C2(C)C12CO2; InChIKey TVZHDVCTOCZDNE-MPNYEMCZSA-N; synonyms NEO; neosolaniol; MetaCyc CPD-18505
(+)-conhydrine (cpd31727): formula C8H18NO, charge 1, mass 144.236; SMILES CCC(O)C1CCCC[NH2+]1; InChIKey VCCAAURNBULZRR-UHFFFAOYSA-O; synonyms alpha-conhydrine; MetaCyc CPD-14511; reaction: Acceptor + (+)-conhydrine <=> Donor-H2 + conhydrinone (rxn47289)
4-deoxy T-2 toxin (cpd31728): formula C22H32O7, charge 0, mass 408.491; SMILES CC(=O)OC[C@]12C[C@H](OC(=O)CC(C)C)C(C)=CC1OC1[C@H](O)CC2(C)C12CO2; InChIKey QIEPESYLHXEYLK-TZTBJABISA-N; MetaCyc CPD-18503
(2R,4R,6R,8R)-2,4,6,8-tetramethyldocosanoate (cpd31729): formula C26H51O2, charge -1, mass 395.688; SMILES CCCCCCCCCCCCCC[C@@H](C)C[C@@H](C)C[C@@H](C)C[C@@H](C)C(=O)[O-]; InChIKey WRXDYDWBMRHDPJ-ZGFBMJKBSA-M; synonyms (2R,4R,6R,8R)-2,4,6,8-tetramethyldocosanoic acid; C26 mycocerosate; C26 mycocerosic acid; MetaCyc CPD-18663
Ins-1-P-6-Man-1-2-Ins-1-P-Cer(t18:0/2,3-OH-26:0) (cpd31730): formula C62H119NO27P2, charge -2, mass 1372.56; SMILES CCCCCCCCCCCCCCCCCCCCCCC[C@@H](O)[C@H](O)C(=O)N[C@@H](COP(=O)([O-])O[C@@H]1[C@H](O)[C@H](O)[C@@H](O)[C@H](O)[C@H]1OC1O[C@H](COP(=O)([O-])O[C@@H]2[C@H](O)[C@H](O)[C@@H](O)[C@H](O)[C@H]2O)[C@@H](O)[C@H](O)[C@@H]1O)[C@H](O)[C@H](O)CCCCCCCCCCCCCC; InChIKey SQXZQHDWAOQNOP-MJWOLKCGSA-L; synonyms M(IP)2C-D (C26); inositol phosphomannosylinositol phosphoceramide D (18:0/26:0); inositol phosphomannosylinositol phosphoceramide D (C26); MetaCyc CPD-16372
valinomycin (cpd31731): formula C54H90N6O18, charge 0, mass 1111.334; SMILES CC(C)[C@@H]1NC(=O)[C@H](C)OC(=O)[C@@H](C(C)C)NC(=O)[C@@H](C(C)C)OC(=O)[C@H](C(C)C)NC(=O)[C@H](C)OC(=O)[C@@H](C(C)C)NC(=O)[C@@H](C(C)C)OC(=O)[C@H](C(C)C)NC(=O)[C@H](C)OC(=O)[C@@H](C(C)C)NC(=O)[C@@H](C(C)C)OC1=O; InChIKey FCFNRCROJUBPLU-DNDCDFAISA-N; MetaCyc CPD-20899; reaction: (D-Hiv-D-Val-L-Lac-L-Val)3-[thioesterase domain] <=> valinomycin + a terminal thioesterase domain (rxn58673)
Ile-Gly (cpd31732): formula C8H16N2O3, charge 0, mass 188.226; SMILES CC[C@H](C)[C@H]([NH3+])C(=O)NCC(=O)[O-]; InChIKey UCGDDTHMMVWVMV-FSPLSTOPSA-N; synonyms L-isoleucyl-glycine; MetaCyc CPD-20377
4alpha-hydroxydihydroilludin M (cpd31736): formula C15H22O4, charge 0, mass 266.336; SMILES CC1(C)CC2=C([C@H]1O)[C@](C)(O)C1(CC1)[C@@](C)(O)C2=O; InChIKey NMLDIEWGTYDDJB-XBFCOCLRSA-N; MetaCyc CPD-20152
sucrose-2-(2-methyl)butyryl-4-(2-methyl)butyrate (cpd31737): formula C22H38O13, charge 0, mass 510.534; SMILES CCC(C)C(=O)O[C@H]1[C@@H](O[C@]2(CO)O[C@H](CO)[C@@H](O)[C@@H]2O)O[C@H](CO)[C@@H](OC(=O)C(C)CC)[C@@H]1O; InChIKey ZIOCOLRVNXZCOM-LWUDQGBZSA-N; synonyms 2,4-di-(2-methyl)butanoyl-sucrose; MetaCyc CPD-20291
sucrose mono-4-decanoate (cpd31739): formula C22H40O12, charge 0, mass 496.551; SMILES CCCCCCCCCC(=O)O[C@H]1[C@H](O)[C@@H](O)[C@@H](O[C@]2(CO)O[C@H](CO)[C@@H](O)[C@@H]2O)O[C@@H]1CO; InChIKey QKZDOFMBLQQMTH-FSWVCPJQSA-N; synonyms 4-caprylsucrose; 4-decanoylsucrose; sucrose-4-decanoate; MetaCyc CPD-19020; reaction: Sucrose + Decanoyl-CoA <=> CoA + sucrose mono-4-decanoate (rxn57264)
apicidin K (cpd31740): formula C35H45N5O6, charge 0, mass 631.77; SMILES COn1cc(C[C@@H]2NC(=O)[C@H](CCCCCCO)NC(=O)[C@H]3CCCCN3C(=O)[C@H](Cc3ccccc3)NC2=O)c2ccccc21; InChIKey FCBWXCCQWZSOPS-MGUFQOSJSA-N; MetaCyc CPD-17959
4-ethylheptanoate (cpd31741): formula C9H17O2, charge -1, mass 157.232; SMILES CCCC(CC)CCC(=O)[O-]; InChIKey RCVXVULZIOSNEI-UHFFFAOYSA-M; MetaCyc CPD-21105
2-amino-4,6-dimethyl-3-oxo-3H-phenoxazine-1,9-dicarboxylate (cpd31742): formula C16H10N2O6, charge -2, mass 326.265; SMILES Cc1c2oc3c(C)ccc(C(=O)[O-])c3nc-2c(C(=O)[O-])c(N)c1=O; InChIKey KXRMREPJUITWDU-UHFFFAOYSA-L; synonyms actinocin; MetaCyc CPD-18447; reaction: 3 O2 + 4 3-Hydroxy-4-methylanthranilate => 6 H2O + 2 2-amino-4,6-dimethyl-3-oxo-3H-phenoxazine-1,9-dicarboxylate (rxn43910)
(S)-equol 4'-sulfate (cpd31743): formula C15H13O6S, charge -1, mass 321.324; SMILES O=S(=O)([O-])Oc1ccc([C@H]2COc3cc(O)ccc3C2)cc1; InChIKey UXOJWGSGKUYMIA-GFCCVEGCSA-M; synonyms 4',7-isoflavandiol 4'-sulfate; MetaCyc CPD-16825; reaction: Adenosine 3-5-bisphosphate + H+ + (S)-equol 4'-sulfate => 3-phosphoadenylylsulfate + Equol (rxn41500)
2-hydroxy-7-methoxy-5-methyl-1-naphthoyl-CoA (cpd31744): formula C34H42N7O19P3S, charge -4, mass 977.723; SMILES COc1cc(C)c2ccc(O)c(C(=O)SCCNC(=O)CCNC(=O)[C@H](O)C(C)(C)COP(=O)([O-])OP(=O)([O-])OC[C@H]3O[C@@H](n4cnc5c(N)ncnc54)[C@H](O)[C@@H]3OP(=O)([O-])[O-])c2c1; InChIKey NZEXFTJEVMQGIT-GMHMEAMDSA-J; synonyms 2-hydroxy-7-methoxy-5-methyl-1-naphthoyl-coenzyme A(4-); MetaCyc CPD-16521; ChEBI 78376; reaction: ATP + CoA + 2-hydroxy-7-methoxy-5-methyl-1-naphthoate <=> PPi + AMP + 2-hydroxy-7-methoxy-5-methyl-1-naphthoyl-CoA (rxn46977)
2-[(3S)-3-carbamoyl-3-(trimethylammonio)propyl]-L-histidine (cpd31749): formula C13H24N5O3+, charge 1, mass 298.364; SMILES C[N+](C)(C)C(CCc1nc(C[C@H]([NH3+])C(=O)[O-])c[nH]1)C(N)=O; InChIKey FOOBQHKMWYGHCE-RGURZIINSA-O; synonyms 2-[4-amino-4-oxo-3-(trimethylammonio)butyl]-L-histidine; diphthamide; MetaCyc CPD-17005
(3R,3'S)-beta,beta-carotene-3,3'-diol (cpd31751): formula C40H56O2, charge 0, mass 568.881; SMILES CC1=C(/C=C/C(C)=C/C=C/C(C)=C/C=C/C=C(C)/C=C/C=C(C)/C=C/C2=C(C)C[C@H](O)CC2(C)C)C(C)(C)C[C@H](O)C1; InChIKey JKQXZKUSFCKOGQ-YOPUJPICSA-N; synonyms (3R,3'S)-dihydroxy-beta,beta-carotene; (3R,3'S)-zeaxanthin; (R,S)-Zeaxanthin; 3'-epi-zeaxanthin; meso-zeaxanthin; MetaCyc CPD-20825; ChEBI 138919; reaction: Lutein => (3R,3'S)-beta,beta-carotene-3,3'-diol (rxn48007)
(10E,12Z)-octadecadienoate (cpd31752): formula C18H31O2, charge -1, mass 279.442; SMILES CCCCC/C=C\C=C\CCCCCCCCC(=O)[O-]; InChIKey GKJZMAHZJGSBKD-NMMTYZSQSA-M; synonyms (10E,12Z)-octadecadienoic acid; (E,Z)-octadeca-10,12-dienoic acid; 10-trans, 12-cis-octadecanoate; 10-trans, 12-cis-octadecanoic acid; 10-trans-12-cis-CLA; 10-trans-12-cis-conjugated linoleic acid; 10E, 12Z-octadecanoate; 10E, 12Z-octadecanoic acid; MetaCyc CPD-15704
3,8-dihydroxy-methylanthraquinone carboxylate (cpd31754): formula C15H7O6, charge -1, mass 283.217; SMILES O=C([O-])c1cc2c(cc1O)C(=O)c1cccc(O)c1C2=O; InChIKey MDEBSZQVUOONKS-UHFFFAOYSA-M; synonyms 3,8-dihydroxy-methylanthraquinone carboxylic acid; MetaCyc CPD-16682
IPC-4 (C24) (cpd31755): formula C48H95NO14P, charge -1, mass 941.251; SMILES CCCCCCCCCCCCCCCCCCCCC[C@@H](O)[C@H](O)C(=O)N[C@@H](COP(=O)([O-])O[C@@H]1[C@H](O)[C@H](O)[C@@H](O)[C@H](O)[C@H]1O)[C@H](O)[C@H](O)CCCCCCCCCCCCCC; InChIKey IFSVZMZUQHMLDK-KEMDANTFSA-M; synonyms IPC-D (C24); Ins-1-P-Cer(t18:0/2,3-OH-24:0); inositol phosphoceramide D (C24); inositol-P-ceramide D (18:0/24:0); inositol-P-ceramide D (C24); MetaCyc CPD-16382
coelenterazine n (cpd31759): formula C30H23N3O2, charge 0, mass 457.531; SMILES Oc1ccc(-c2cn3c(O)c(Cc4cccc5ccccc45)nc3c(Cc3ccccc3)n2)cc1; InChIKey ONVKEAHBFKWZHK-UHFFFAOYSA-N; MetaCyc CPD-20234
(+)-O-methylkolavelool (cpd31761): formula C21H36O, charge 0, mass 304.515; SMILES C=CC(C)(CC[C@]1(C)[C@@H](C)CC[C@]2(C)C(C)=CCC[C@@H]12)OC; InChIKey VRVYZZJPEDVTBX-POFDQXHJSA-N; synonyms (3S,4R,4aS,8aS)-4-(3-methoxy-3-methylpent-4-en-1-yl)-3,4,8,8a-tetramethyl-1,2,3,4,4a,5,6,8a-octahydronaphthalene; MetaCyc CPD-20432; ChEBI 139480; reaction: S-Adenosyl-L-methionine + CPD-20431 <=> S-Adenosyl-homocysteine + H+ + (+)-O-methylkolavelool (rxn48269)
cis-12-sulfojasmonate (cpd31765): formula C12H16O7S, charge -2, mass 304.314; SMILES O=C([O-])C[C@H]1CCC(=O)[C@H]1C/C=C\CCOS(=O)(=O)[O-]; InChIKey MLUJBNROAVANKK-SZXTZRQCSA-L; MetaCyc CPD-19816; reaction: 3-phosphoadenylylsulfate + Z-12-hydroxyjasmonate <=> Adenosine 3-5-bisphosphate + H+ + cis-12-sulfojasmonate (rxn42498)
chalcomycin (cpd31766): formula C35H56O14, charge 0, mass 700.819; SMILES CO[C@@H]1[C@H](O)[C@@H](C)O[C@@H](OC[C@H]2[C@@H]3O[C@H]3/C=C/C(=O)[C@@](C)(O)C[C@H](C)[C@@H](O[C@@H]3O[C@H](C)C[C@H](OC)[C@H]3O)[C@@H](C)/C=C/C(=O)O[C@@H]2C)[C@@H]1OC; InChIKey KLGADJPDTCIJLO-FCNIXBKESA-N; MetaCyc CPD-15935
baumannoferrin B (cpd31767): formula C28H43N4O13, charge -3, mass 643.667; SMILES CCCCCCCCCC(=O)N(O)CCCNC(=O)CC(O)(CC(=O)NCCC(C(=O)[O-])N1C(=O)CCC1(O)C(=O)[O-])C(=O)[O-]; InChIKey YHZUHQIORUMYTL-UHFFFAOYSA-K; MetaCyc CPD-21010; reaction: ATP + 2-Oxoglutarate + N5-2,4-diaminobutanoate-N1-citryl-N3-decanoyl-N3-hydroxy-1,3-diaminopropane <=> PPi + AMP + H+ + baumannoferrin B (rxn45053)
3',5'-di-C-glucosylphloretin (cpd31769): formula C27H34O15, charge 0, mass 598.557; SMILES O=C(CCc1ccc(O)cc1)c1c(O)c([C@@H]2O[C@H](CO)[C@@H](O)[C@H](O)[C@H]2O)c(O)c([C@@H]2O[C@H](CO)[C@@H](O)[C@H](O)[C@H]2O)c1O; InChIKey WAWHTTXPRUWFCZ-DBGLWBBTSA-N; MetaCyc CPD-20011; reaction: UDP-glucose + 3'-C-glucosylphloretin => UDP + H+ + 3',5'-di-C-glucosylphloretin (rxn45020)
2-methylpropane (cpd31770): formula C4H10, charge 0, mass 58.123; SMILES CC(C)C; InChIKey NNPPMTNAJDCUHE-UHFFFAOYSA-N; synonyms isobutane; MetaCyc CPD-19056
Coalpha-[alpha-(adenin-7-yl)]-Cobeta-cyano-176-norcobamide (cpd31772): formula C58H81CoN17O14P-2, charge -2, mass 1330.287; SMILES CC1=C2[N+]3=C(C=C4[N]5=C(C(C)=C6[N]7[C@@H]8[C@H](CC(N)=O)[C@]6(C)CCC(=O)NCCOP(=O)([O-])O[C@H]6[C@@H](O)[C@H](O[C@@H]6CO)n6c[n](c9ncnc(N)c96)[Co-3]753([C]#N)[N+]3=C1[C@@H](CCC(N)=O)[C@](C)(CC(N)=O)[C@]83C)[C@@H](CCC(N)=O)C4(C)C)[C@@H](CCC(N)=O)[C@]2(C)CC(N)=O; InChIKey DWMAHQSLFBDDLV-NIVBTRTNSA-L; synonyms norpseudovitamin B12; MetaCyc CPD-20883
7-oxo-24(25)-dihydro-29-nor-lanosterol (cpd31773): formula C29H48O2, charge 0, mass 428.697; SMILES CC(C)CCC[C@@H](C)[C@H]1CC[C@@]2(C)C3=C(CC[C@]12C)[C@@]1(C)CC[C@H](O)[C@@H](C)[C@@H]1CC3=O; InChIKey IGZCFYWKEWFZON-JNHVLRRPSA-N; MetaCyc CPD-19592
(3beta)-cholest-5-en-3-yl-alpha-D-glucopyranoside (cpd31775): formula C33H56O6, charge 0, mass 548.802; SMILES CC(C)CCC[C@@H](C)[C@H]1CC[C@H]2[C@@H]3CC=C4C[C@@H](O[C@H]5O[C@H](CO)[C@@H](O)[C@H](O)[C@H]5O)CC[C@]4(C)[C@H]3CC[C@]12C; InChIKey FSMCJUNYLQOAIM-HUAQYVKVSA-N; synonyms O-alpha-D-glucosyl-cholesterol; cholesterol alpha-D-glucoside; cholesteryl-alpha-D-glucoside; MetaCyc CPD-19682; reaction: UDP-glucose + Cholesterol <=> UDP + H+ + (3beta)-cholest-5-en-3-yl-alpha-D-glucopyranoside (rxn48397)